Pathway figure: Mechanism of macrophage apoptosis caused by H
Paper: Helicobacter pylori and Gastric Cancer: Factors That Modulate Disease Risk. Lydia E. Wroblewski, et al. Clin Microbiol Rev. 2010 Oct;23(4):713-739. PMC2952980, F4

Caption: Mechanism of macrophage apoptosis caused by H. pylori. This pathway is dependent on the activities of the enzymes arginase II, ODC, and SMO. Induction of arginase II enhances synthesis of l-ornithine, which is converted into polyamines by ODC via a process that requires both H. pylori activation of the ODC promoter and c-Myc as a transcriptional enhancer. Production of the polyamine spermine provides a substrate for SMO, which is also upregulated by H. pylori. SMO generates H2O2, which causes mitochondrial membrane depolarization, cytochrome c release from mitochondria to the cytosol, and caspase-3 activation, followed by apoptosis. Induction of macrophage apoptosis leads to impairment of mucosal immunity to H. pylori, chronic inflammation, and cancer risk (, , ).
